# ARMT1
Organism: Homo sapiens

Complexes listed under this subunit:
1. DCPH1 x2 [PDB; PDB:6umr, PDB:6umq]